Acetylsalicylic Acid Action Pathway
Source: PathBank, through Pathway Commons. Organism: Homo sapiens.
Genes (29): AKR1C3, ALOX12, ALOX12B, ALOX15, ALOX15B, ALOX5, CBR1, CYP2B6, CYP2C8, CYP2E1, CYP2J2, CYP2U1, CYP4A11, CYP4F2, CYP4F3, CYP4F8, EPHX2, GGT1, GPX1, LTA4H, LTC4S, PLA2G4B, PRXL2B, PTGDS, PTGES, PTGIS, PTGS1, PTGS2, TBXAS1
Small molecules (65): (5Z,11Z,14Z)-8,9-dihydroxyicosatrienoic acid; (5Z,8Z,11Z)-14,15-dihydroxyicosatrienoic acid; (5Z,8Z,14Z)-11,12-dihydroxyicosatrienoic acid; 1-myristoyl-sn-glycero-3-phosphocholine; 11,12,15-THETA; 11,12-EET; 11,14,15-trihydroxy-(5Z,8Z,12E)-icosatrienoic acid; 11-dehydro-thromboxane B2; 11-epi-prostaglandin F2alpha; 11H-14,15-EETA; 12(R)-HETE; 12(R)-HPETE; 12(S)-HETE; 12(S)-HPETE; 12-dehydro-leukotriene B4; 12-oxo-ETE; 13,14-dihydro-Delta(12)-prostaglandin J2; 14,15-EET; 15(S)-HETE; 15(S)-HPETE; 15-deoxy-Delta(12,14)-prostaglandin J2; 15H-11,12-EETA; 16(R)-HETE; 19(S)-HETE; 2,3-dinor-8-epi-prostaglandin F1alpha; 2,3-dinor-8-epi-prostaglandin F2alpha; 20-HETE; 20-hydroxy-20-oxoleukotriene B4; 20-hydroxy-leukotriene B4; 5(S)-HETE; 5,6-DHET; 5,6-EET; 5,6-Ep-15S-HETE; 5-HPETE; 5-oxo-ETE; 6-oxoprostaglandin E1; 6-oxoprostaglandin F1alpha; 8(S)-HETE; 8(S)-HPETE; 8,9-EET; 8beta-prostane; L-glutamic acid; Lecithin; PC(14:0/20:4(5Z,8Z,11Z,14Z)); arachidonic acid; dioxygen; glutathione; glutathione disulfide; leukotriene A4; leukotriene B4; leukotriene C4; leukotriene D4; prostaglandin A2; prostaglandin B2; prostaglandin C2; prostaglandin D2; prostaglandin E2; prostaglandin F2alpha; prostaglandin G2; prostaglandin H2; prostaglandin I2; prostaglandin J2; thromboxane A2; thromboxane B2; water
Pathway Commons derived these pairs by rule from the database's reactions. Any PMIDs belong to those reactions, and may not test the pair.

Network:
ALOX15 catalyses a step that precedes the step catalysed by GPX1 [PMID 1662607, 2217179, 2318885, 2377602, 2501828, 6816802 and 6 more].
ALOX5 catalyses a step that precedes the step catalysed by GPX1 [PMID 3006030, 3118366, 3164719, 6816802, 8428933, 10549853 and 3 more]; LTA4H [PMID 1897988, 2995393, 3006030, 3118366, 3164719, 6322165 and 13 more].
PLA2G4B catalyses a step that precedes the step catalysed by ALOX12, ALOX15, ALOX15B, ALOX5.
PTGDS catalyses a step that precedes the step catalysed by AKR1C3 [PMID 8093029].
PTGS1 catalyses a step that precedes the step catalysed by PTGES [PMID 1907252, 10922363, 11847219, 14511332]; PTGIS [PMID 1380156, 1907252, 2120373, 2491846, 4514999, 7947975 and 4 more]; PTGS2 [PMID 1380156, 4514999, 4521806, 4776443, 7947975, 9139685 and 9 more]; TBXAS1 [PMID 945611, 1380156, 1907252, 4514999, 7925341, 7947975 and 4 more].
PTGS2 catalyses a step that precedes the step catalysed by PTGES [PMID 1907252, 10922363, 11847219, 14511332, 16373578]; PTGIS [PMID 1380156, 1907252, 2120373, 2491846, 4514999, 7947975 and 5 more]; PTGS1 [PMID 1380156, 4514999, 4521806, 4776443, 7947975, 9139685]; TBXAS1 [PMID 945611, 1380156, 4514999, 7925341, 7947975, 9139685 and 4 more].
5-HPETE is consumed under control of ALOX5, GPX1.
Each of Lecithin, PC(14:0/20:4(5Z,8Z,11Z,14Z)), 1-myristoyl-sn-glycero-3-phosphocholine is consumed under control of PLA2G4B.
11,12-EET is consumed under control of EPHX2.
dioxygen is consumed under control of CYP2U1, CYP4A11, CYP4F8.
prostaglandin E2 is consumed under control of CBR1 [PMID 7005231, 18493841].
prostaglandin H2 is consumed under control of PRXL2B [PMID 18006499, 20950588]; PTGDS [PMID 20667974]; PTGES [PMID 10922363, 12835322, 18682561]; PTGIS [PMID 15115769, 17641676]; TBXAS1 [PMID 7925341, 11297515, 11465543, 18264100].
prostaglandin D2 is consumed under control of AKR1C3 [PMID 3862115, 15047184, 19010312, 19997560, 20036328].
15(S)-HPETE is consumed under control of CYP2C8; GPX1 [PMID 2501828].
leukotriene B4 is consumed under control of CYP4F2 [PMID 9539102, 9799565].
leukotriene A4 is consumed under control of LTA4H [PMID 2995393, 6490615]; LTC4S [PMID 7937884, 8052639].
arachidonic acid is consumed under control of ALOX12B [PMID 30258081]; ALOX12 [PMID 17027136]; ALOX15B, CYP2E1, CYP2J2, CYP2U1, CYP4F8, PLA2G4B; ALOX15 [PMID 8305483, 23872364]; ALOX5 [PMID 18295198, 18951527, 30258081]; CYP2B6, CYP2C8 [PMID 12675279]; CYP4A11, CYP4F3 [PMID 30259074]; PTGS1 [PMID 9266823, 10718109, 12538810, 12545150, 16141368, 20933508]; PTGS2 [PMID 8621535, 9266823, 10718109, 12538810, 18297109, 21857970 and 1 more].
glutathione is consumed under control of GPX1 [PMID 10833429, 10919671, 12398934, 12829378, 23152058, 25047527]; LTC4S.
leukotriene C4 is consumed under control of GGT1 [PMID 6122208, 21447318].
prostaglandin G2 is consumed under control of PTGS1, PTGS2 [PMID 1380156, 4514999, 7947975, 9139685].
Each of 11H-14,15-EETA, 15H-11,12-EETA is consumed under control of CYP2C8.
Each of 14,15-EET, 5,6-EET, 8,9-EET is consumed under control of EPHX2 [PMID 12468260, 15096040].
5-HPETE is used to produce 5(S)-HETE, glutathione disulfide, leukotriene A4.
Each of Lecithin, PC(14:0/20:4(5Z,8Z,11Z,14Z)) is used to produce 1-myristoyl-sn-glycero-3-phosphocholine, arachidonic acid.
11,12-EET is used to produce (5Z,8Z,14Z)-11,12-dihydroxyicosatrienoic acid.
dioxygen is used to produce 20-HETE, water.
prostaglandin E2 is used to produce prostaglandin F2alpha [PMID 7005231, 18493841]; prostaglandin A2 [PMID 2717650, 5903721].
prostaglandin I2 is used to produce 6-oxoprostaglandin F1alpha [PMID 15115769].
prostaglandin H2 is used to produce prostaglandin E2 [PMID 10922363, 12835322, 18682561]; prostaglandin I2 [PMID 15115769, 17641676]; prostaglandin F2alpha [PMID 10622721, 14979715, 16475787, 18006499, 20950588]; prostaglandin D2 [PMID 11672424, 12627223, 20667974]; thromboxane A2 [PMID 7925341, 11465543].
prostaglandin D2 is used to produce prostaglandin J2 [PMID 11907120]; 11-epi-prostaglandin F2alpha [PMID 3862115, 15047184].
12(S)-HPETE is used to produce 12(S)-HETE [PMID 6816802, 8428933, 11115402]; 12-oxo-ETE.
thromboxane A2 is used to produce thromboxane B2 [PMID 1059088, 11297515].
15(S)-HPETE is used to produce 15(S)-HETE [PMID 2501828]; 11H-14,15-EETA, 15H-11,12-EETA, 5,6-Ep-15S-HETE, glutathione disulfide.
20-hydroxy-leukotriene B4 is used to produce 20-hydroxy-20-oxoleukotriene B4.
leukotriene B4 is used to produce 20-hydroxy-leukotriene B4 [PMID 9539102, 9799565]; 12-dehydro-leukotriene B4 [PMID 8394361, 8576264, 9461497].
leukotriene A4 is used to produce leukotriene B4 [PMID 2995393, 6490615]; leukotriene C4 [PMID 7937884, 8052639].
arachidonic acid is used to produce 11,12-EET, 12(R)-HPETE, 12(S)-HPETE, 14,15-EET, 15(S)-HPETE, 16(R)-HETE, 19(S)-HETE, 20-HETE, 5,6-EET, 5-HPETE, 8(S)-HPETE, 8,9-EET, 8beta-prostane, Lecithin, PC(14:0/20:4(5Z,8Z,11Z,14Z)), prostaglandin G2, water.
glutathione is used to produce 15(S)-HETE, 5(S)-HETE, glutathione disulfide, leukotriene C4.
leukotriene C4 is used to produce L-glutamic acid; leukotriene D4 [PMID 6122208, 21447318].
prostaglandin J2 is used to produce 13,14-dihydro-Delta(12)-prostaglandin J2 [PMID 11907120].
prostaglandin C2 is used to produce prostaglandin B2 [PMID 234423, 11301410].
prostaglandin G2 is used to produce prostaglandin H2 [PMID 1380156, 4514999, 7947975, 9139685].
prostaglandin A2 is used to produce prostaglandin C2 [PMID 234423, 11301410].
13,14-dihydro-Delta(12)-prostaglandin J2 is used to produce 15-deoxy-Delta(12,14)-prostaglandin J2 [PMID 11907120].
6-oxoprostaglandin F1alpha is used to produce 6-oxoprostaglandin E1.
5(S)-HETE is used to produce 5-oxo-ETE [PMID 1326548].
thromboxane B2 is used to produce 11-dehydro-thromboxane B2 [PMID 3461463, 3823488, 8200461].
8beta-prostane is used to produce 2,3-dinor-8-epi-prostaglandin F1alpha, 2,3-dinor-8-epi-prostaglandin F2alpha.
11H-14,15-EETA is used to produce 11,14,15-trihydroxy-(5Z,8Z,12E)-icosatrienoic acid.
12(R)-HPETE is used to produce 12(R)-HETE [PMID 6816802, 8428933, 11115402].
14,15-EET is used to produce (5Z,8Z,11Z)-14,15-dihydroxyicosatrienoic acid [PMID 12468260, 15096040].
15H-11,12-EETA is used to produce 11,12,15-THETA.
5,6-EET is used to produce 5,6-DHET [PMID 12468260, 15096040].
8(S)-HPETE is used to produce 8(S)-HETE.
8,9-EET is used to produce (5Z,11Z,14Z)-8,9-dihydroxyicosatrienoic acid [PMID 12468260, 15096040].
5,6-Ep-15S-HETE is used to produce leukotriene A4.
1-myristoyl-sn-glycero-3-phosphocholine is used to produce Lecithin, PC(14:0/20:4(5Z,8Z,11Z,14Z)).
AKR1C3 controls production of 11-epi-prostaglandin F2alpha [PMID 3862115, 15047184].
ALOX12 controls production of 12(S)-HPETE [PMID 2217179, 2318885, 2377602, 8334154].
ALOX12B controls production of 12(R)-HPETE [PMID 9618483].
ALOX15 controls production of 15(S)-HPETE [PMID 1662607, 8334154, 11839751, 17662651, 18570379].
ALOX15B controls production of 8(S)-HPETE.
ALOX5 controls production of 5-HPETE; leukotriene A4 [PMID 3006030, 3118366, 3164719].
CBR1 controls production of prostaglandin F2alpha [PMID 7005231, 18493841].
CYP2B6 controls production of 11,12-EET [PMID 8651708]; 14,15-EET, 5,6-EET, 8,9-EET [PMID 8631948, 8651708, 8913342, 11451964].
CYP2C8 controls production of 11,12,15-THETA, 11,14,15-trihydroxy-(5Z,8Z,12E)-icosatrienoic acid, 11H-14,15-EETA, 15H-11,12-EETA, 16(R)-HETE.
Each of CYP2E1, CYP2J2 controls production of 19(S)-HETE.
CYP2U1 controls production of 19(S)-HETE, water; 20-HETE [PMID 9618440, 12432928, 14660610, 15258110, 15611369].
CYP4A11 controls production of water; 20-HETE [PMID 9618440, 12432928, 14660610, 15258110, 15611369, 30259074].
CYP4F2 controls production of 20-hydroxy-leukotriene B4 [PMID 9539102, 9799565].
CYP4F3 controls production of 20-HETE [PMID 30259074].
CYP4F8 controls production of 20-HETE, water.
EPHX2 controls production of (5Z,11Z,14Z)-8,9-dihydroxyicosatrienoic acid, (5Z,8Z,11Z)-14,15-dihydroxyicosatrienoic acid, (5Z,8Z,14Z)-11,12-dihydroxyicosatrienoic acid, 5,6-DHET [PMID 12468260, 15096040].
GGT1 controls production of L-glutamic acid; leukotriene D4 [PMID 6122208, 21447318].
GPX1 controls production of 15(S)-HETE [PMID 2501828]; glutathione disulfide; 5(S)-HETE [PMID 6816802, 8428933, 10549853, 11115402].
LTA4H controls production of leukotriene B4 [PMID 2827578, 2995393, 6490615, 17371808, 20840853].
LTC4S controls production of leukotriene C4 [PMID 7937884, 8052639, 10666225].
PLA2G4B controls production of 1-myristoyl-sn-glycero-3-phosphocholine, Lecithin, PC(14:0/20:4(5Z,8Z,11Z,14Z)), arachidonic acid.
PRXL2B controls production of prostaglandin F2alpha [PMID 18006499, 20950588].
PTGDS controls production of prostaglandin D2 [PMID 20667974].
PTGES controls production of prostaglandin E2 [PMID 10922363, 12835322, 17369862, 18682561, 19428335, 20042640].
PTGIS controls production of prostaglandin I2 [PMID 15115769, 17641676].
Each of PTGS1, PTGS2 controls production of prostaglandin H2 [PMID 1380156, 4514999, 7947975, 9139685]; prostaglandin G2 [PMID 4521806, 4776443].
TBXAS1 controls production of thromboxane A2 [PMID 7925341, 11465543].
Each of 5-HPETE, 15(S)-HPETE, leukotriene A4 reacts with glutathione.
dioxygen reacts with arachidonic acid.
arachidonic acid reacts with 1-myristoyl-sn-glycero-3-phosphocholine.